Signaling from the secretory granule to the nucleus
Signaling from the secretory granule to the nucleus. Chitra Rajagopal, et al. Crit Rev Biochem Mol Biol. ;47(4):391-406. PMC3920730, F1

A. Neurons utilize both SVs (blue) and SGs (yellow) to communicate; the vacuolar ATPase is involved in the acidification of both compartments. SGs can be released from axons and from dendrites. The synthesis of acetylcholine (ACh) from choline and AcCoA occurs in the presynaptic cytosol and is catalyzed by choline acetyltransferase (ChAT). The vesicular ACh transporter and plasma membrane choline transporter are shown; local control of choline uptake, ACh synthesis and vesicular packaging allow rapid adjustments to local conditions. B. Schematic showing formation of immature SGs by budding from the TGN. Removal of non-secretory granule proteins and membrane remodeling by clathrin coated vesicles occurs as immature SGs mature. The vesicles that bud from immature SGs can give rise to constitutive-like secretion or can be returned to the TGN. Secretion from constitutive-like vesicles is modulated by two Rho guanine nucleotide exchange factors (Rho-GEFs), Kalirin and Trio. Mature secretory granules are formed by further acidification and can release their contents in response to secretagogue stimulation. The regulated secretory pathway is different from the constitutive pathway, in which vesicles that bud from the TGN fuse with the plasma membrane and do not require any stimulus for exocytosis.
